Organism: Homo sapiens
Source: Ramilowski location, location

Members (8):
ABCA1, CAND2, FASLG, IFT74, PSTPIP1, SDCBP, SLA2, SLC46A1

Category: intracellular vesicle